Formate dehydrogenase, nitrate-inducible, cytochrome b556(fdn) subunit (fdnI, PA4810); also called Anaerobic formate dehydrogenase cytochrome b556 subunit, Formate dehydrogenase-N subunit gamma, FDH-N subunit gamma

Organism: Pseudomonas aeruginosa PAO1
Location: Cell inner membrane; Multi-pass membrane protein
General function: Involved in respiratory electron transport chain
Specific function: Formate dehydrogenase allows E.coli to use formate as major electron donor during anaerobic respiration, when nitrate is used as electron acceptor. Subunit gamma is the cytochrome b556(FDN) component of the formate dehydrogenase

Reactions
formate[inner membrane] + NAD+[inner membrane] => CO2[inner membrane] + NADH[inner membrane] + H+[inner membrane]
formate + ETR-Quinones + Hydrogen ion => Carbon dioxide + ETR-Quinols
formate [inner membrane] + NAD +[inner membrane] => CO 2[inner membrane] + NADH [inner membrane] + H +[inner membrane]

Metabolites
Carbon dioxide; Formic acid; Hydrogen ion; Menaquinol 8; NAD; NADH; Ubiquinol-8; Ubiquinone-8

Gene Ontology
Component: cell part; formate dehydrogenase complex; integral to membrane; intrinsic to membrane; macromolecular complex; membrane; membrane part; protein complex
Function: catalytic activity; electron carrier activity; formate dehydrogenase activity; oxidoreductase activity; oxidoreductase activity, acting on the aldehyde or oxo group of donors; oxidoreductase activity, acting on the aldehyde or oxo group of donors, NAD or NADP as acceptor
Process: cellular metabolic process; cellular respiration; electron transport chain; energy derivation by oxidation of organic compounds; generation of precursor metabolites and energy; metabolic process; respiratory electron transport chain